# Leucine carboxyl methyltransferase 1 (gene LCMT1, UniProt Q9UIC8, HMDBP10672, locus 16p12.1); also called Protein-leucine O-methyltransferase, [Phosphatase 2A protein]-leucine-carboxy methyltransferase 1

Organism: Homo sapiens
Type: enzyme
EC: 2.1.1.233
General function: Involved in methyltransferase activity
Specific function: Methylates the carboxyl group of the C-terminal leucine residue of protein phosphatase 2A catalytic subunits to form alpha-leucine ester residues.
Domains: LCM (PF04072)

## Reactions
S-Adenosylmethionine + [phosphatase 2A protein]-leucine = S-Adenosylhomocysteine + [phosphatase 2A protein]-leucine methyl ester (experimental data)

## Associated metabolites
L-Leucine; S-Adenosylmethionine; S-Adenosylhomocysteine

## Gene Ontology
Function: transferase activity; catalytic activity; transferase activity, transferring one-carbon groups; methyltransferase activity
Molecular function: S-adenosylmethionine-dependent methyltransferase activity; protein C-terminal carboxyl O-methyltransferase activity

## References
PMID 14702039, PMID 15489334, PMID 19608861, PMID 17974005, PMID 15616553, PMID 10810093, PMID 10600115